Pla1a (MGI:MGI:1934677)
Organism: Mus musculus
Type: Gene Ontology causal activity model

Annotated activities:
- Pla1a has glycerophospholipid phospholipase A1 activity; occurs in sperm [direct assay: PMID 23943622]
Other statements:
- Pla1a (located in acrosomal membrane) [direct assay: PMID 23943622]